Pathway figure: Regulatory effect between HMGA2 and the Wnt/Beta-catenin signaling pathway in the carcinogenesis of sporadic colorectal tubular adenoma
Paper: Regulatory effect between HMGA2 and the Wnt/β-catenin signaling pathway in the carcinogenesis of sporadic colorectal tubular adenoma. Dan Li, et al. Oncol Lett. 2021 Dec;22(6):849. PMC8561620, F5
Candidate Homo sapiens genes, from OCR of the figure and alias matching: LRP6, LRP5, CTNNB1, CDK4, CCND1, HMGA2
Candidate Mus musculus genes, from OCR of the figure and alias matching: Lrp6, Lrp5, Ctnnb1, Cdk4, Ccnd1, Hmga2

Caption: Proposed model for Wnt/β-catenin signaling and HMGA2 interactions. Wnt activates canonical β-catenin signaling, which upregulates HMGA2 expression and self-renewal by induction of cell cycle proliferation. Transfection with siRNA-Wnt and siRNA-β-catenin decrease HMGA2 expression. HMGA2 regulates several genes that are closely associated with the Wnt/β-catenin pathway by directly binding to their promoters, thereby activating the Wnt/β-catenin pathway. Transfection with siRNA-HMGA2 decreases the expression levels of β-catenin, CDK4 and cyclin D1. Black dashed arrows and red blocking bars represent a possible mechanism of HMGA2 action and/or loss of β-catenin transcriptional activity. HMGA2, high mobility group AT-hook 2; si, small interfering; CDK4, cyclin-dependent kinase; TCF/LEF, T-cell factor/lymphoid enhancing factor; FZD, Frizzled.
